# 7SK snRNP-LEC complex

Organism: Homo sapiens
Source: CORUM
Cell line: HeLa cells
Purification: anti tag coimmunoprecipitation
Reference: PMID 28254838

Expression of mammalian RNAPII-specific spliceosomal snRNA and snoRNA genes is supported by the little elongation complex (LEC) that promotes both transcription initiation and elongation on snRNA genes. Results demonstrated that the human 7SK snRNP, composed of the 7SK snRNA, LARP7, and MePCE, specifically associates with LEC to promote RNAPII-mediated snRNA and snoRNA synthesis.

Subunits (6):
- ELL (elongation factor for RNA polymerase II): RNA polymerase II elongation factor ELL
- ICE1 (interactor of little elongation complex ELL subunit 1): Little elongation complex subunit 1
- ICE2 (interactor of little elongation complex ELL subunit 2): Little elongation complex subunit 2
- LARP7 (La ribonucleoprotein 7, transcriptional regulator): La-related protein 7
- MEPCE (methylphosphate capping enzyme): 7SK snRNA methylphosphate capping enzyme
- ZC3H8 (zinc finger CCCH-type containing 8): Zinc finger CCCH domain-containing protein 8

Synonyms: ELL-ICE1-ICE2-LARP7-MEPCE-ZC3H8 complex
Functions: nucleus; regulation of transcription by RNA polymerase II; snRNA metabolic process
